# 4-Sulfocatechol + Oxygen <=> 3-Sulfomuconate
KEGG reaction R05278

Equation
4-Sulfocatechol + Oxygen <=> 3-Sulfomuconate

Compounds
* Oxygen (C00007, O2)
* 4-Sulfocatechol (C06674, C6H6O5S)
* 3-Sulfomuconate (C06675, C6H6O7S)

Substrate-product pairs
* 4-Sulfocatechol / 3-Sulfomuconate (RC00388)

Pathways
* Aminobenzoate degradation (map00627)
* Microbial metabolism in diverse environments (map01120)

Enzymes
* (EC 1.13.11.-)
